4-methylquinoline
Homo sapiens, Comparative Toxicogenomics Database, MeSH C057608

4-methylquinoline analog results in increased activity of protein:
- ESR1 (PMID 30896932)

4-methylquinoline results in increased activity of protein:
- ESR1 (PMID 30896932)

Effects on cell and tissue processes:
- 4-methylquinoline analog results in increased positive regulation of intracellular estrogen receptor signaling pathway, in Cell Line, Tumor (PMID 30896932)
- 4-methylquinoline results in increased positive regulation of intracellular estrogen receptor signaling pathway, in Cell Line, Tumor (PMID 30896932)
